CNDP2 catalyzes formation of N-lactoyl-phenylalanine in intestinal epithelial cells in response to metformin, which is then exported into the bloodstream by SLC16A5 (Human).
GO-CAM causal activity model. Organism: Homo sapiens.
Gene products: CNDP2, SLC16A5

Activities:
1. aminoacylase activity, enabled by CNDP2 [direct assay: PMID 25964343]
   L-phenylalanine zwitterion (located in cytosol) + (S)-lactate (located in cytosol) => N-[(S)-lactoyl]-L-phenylalaninate (located in cytosol) [PMID 25964343]
   occurs in: cytosol (part of intestinal epithelial cell) [PMID 12473676]
   part of: negative regulation of appetite (part of response to metformin) [GO_REF:0000024]

2. monocarboxylic acid transmembrane transporter activity, enabled by SLC16A5 [sequence similarity: GO_REF:0000024]
   N-[(S)-lactoyl]-L-phenylalaninate (located in cytosol) => N-[(S)-lactoyl]-L-phenylalaninate (located in extracellular region) [GO_REF:0000024]
   occurs in: basolateral plasma membrane (part of intestinal epithelial cell) [PMID 15901598]
   part of: negative regulation of appetite (part of response to metformin) [GO_REF:0000024]